Candidate Homo sapiens genes, from OCR of the figure and alias matching: PTEN, PDPK1, TSC2, TSC1, RHEB

Caption: a | Insulin and other growth factors stimulate receptor tyrosine kinases (RTKs), leading to transautophosphorylation at C-terminal domain tyrosine residues. These phosphotyrosines bind to SH2 domains in the regulatory p85α subunit of phosphatidylinositol 3-kinase-α (PI3Kα), activating the enzymatic p110α subunit and thus PI3Kα activity, catalysing the production of phosphatidylinositol 3,4,5-trisphosphate (PIP3) from phosphatidylinositol 4,5-bisphosphate (PIP2) in the inner layer of the cell membrane. The lipid phosphatase PTEN can reverse this process. PIP3 recruits the serine/threonine kinases PDPK1 and AKT to the plasma membrane. Subsequently, PDPK1 and the mTOR complex 2 (mTORC2) phosphorylate AKT at T308 and S473, respectively. AKT then phosphorylates a host of cellular substrates, including tuberin (also known as TSC2), thus inactivating the TSC complex; suppression of the GTPase-activating protein activity of the TSC complex results in the activation of the GTPase RHEB, which in turn activates mTOR complex 1 (mTORC1), which drives numerous necessary processes in normal physiology and cancer. AKT also regulates cellular processes through various targets other than TSC2. b | Structural depiction of the oncogenic activating p110α E545K and H1047R mutations in the crystal structure of PI3Kα (PDB 4OVU). E545K is located at the p110α–p85α binding interface, and H1047R is located in the membrane-binding region. c | In cancer, PI3Kα is often activated through RTK phosphopeptide binding to p85α, p110α mutation or RAS stimulation of p110α. iSH2, inter Src homology 2 domain; niSH2, N-terminal and inter Src homology domains; nSH2, N-terminal Src homology 2 domain.
Paper: At a crossroads: how to translate the roles of PI3K in oncogenic and metabolic signalling into improvements in cancer therapy. Neil Vasan, et al. Nat Rev Clin Oncol. ;19(7):471-485. PMC11215755, F1
Pathway figure: PI3K pathway in non-malignant cells and cancer
